microRNA: hsa-miR-1284
Species: Mus musculus
Database: miRTarBase
Content: experimentally tested microRNA to target interactions; genes are those of the organism named

Weak evidence from HITS-CLIP聽, PMID 24038734 (1):
Pxdn
